Transcription factor: ATF4 (activating transcription factor 4)
Organism: Homo sapiens
Source: CollecTRI
Content: signed transcription factor to target gene interactions collected from curated and text-mined resources

Activated targets (120):
- AARS2 (alanyl-tRNA synthetase 2, mitochondrial): SIGNOR; PMID 33384352
- ACOT11 (acyl-CoA thioesterase 11): ExTRI (sign from the factor's usual mode); PMID 11960987
- APOE (apolipoprotein E): ExTRI, TRRUST; PMID 22028770
- ASNS (asparagine synthetase (glutamine-hydrolyzing)): DoRothEA-A, ExTRI, GEREDB, GOA, HTRI, NTNU curated, Pavlidis2021, SIGNOR, TRRUST; PMID 11960987, 15385533, 16164412, 17276738, 18840095, 18940792, 23403946
- ATF2 (activating transcription factor 2): ExTRI (sign from the factor's usual mode); PMID 17267404
- ATF3 (activating transcription factor 3): ExTRI, GOA, TRRUST; PMID 10085237, 16246168, 16989641, 17042743, 21801305, 22819556, 23269699, 25681212
- ATF4 (activating transcription factor 4): ExTRI (sign from the factor's usual mode); PMID 11960987, 15240803, 15888447, 19439225, 20732869, 21087962, 23618921
- ATF5 (activating transcription factor 5): GEREDB (sign from the factor's usual mode); PMID 18195013
- ATF6 (activating transcription factor 6): ExTRI (sign from the factor's usual mode); PMID 15297438
- ATG5 (autophagy related 5): TRRUST; PMID 20038797
- BBC3 (BCL2 binding component 3): ExTRI, NTNU curated; PMID 21159964
- BGLAP (bone gamma-carboxyglutamate protein): ExTRI, NTNU curated, TRRUST; PMID 15377660, 15911876, 16000305, 18171674, 18187540, 18460422, 19016261, 19232401, 19726676, 21866569, 23463631, 24375853
- CA9 (carbonic anhydrase 9): ExTRI, TRRUST (sign from the factor's usual mode); PMID 19564335
- CARS1 (cysteinyl-tRNA synthetase 1): SIGNOR; PMID 33384352
- CARS2 (cysteinyl-tRNA synthetase 2, mitochondrial): SIGNOR; PMID 33384352
- CASP12 (caspase 12 (gene/pseudogene)): ExTRI (sign from the factor's usual mode); PMID 19957376
- CCL2 (C-C motif chemokine ligand 2): CytReg, TRRUST; PMID 16931790
- CCND1 (cyclin D1): ExTRI, GEREDB; PMID 18729081, 20101207
- CDC42 (cell division cycle 42): ExTRI (sign from the factor's usual mode); PMID 25071442
- CEBPA (CCAAT enhancer binding protein alpha): ExTRI (sign from the factor's usual mode); PMID 17347301
- CEBPB (CCAAT enhancer binding protein beta): DoRothEA-A, ExTRI, HTRI, TRRUST; PMID 16026328
- CEBPE (CCAAT enhancer binding protein epsilon): ExTRI (sign from the factor's usual mode); PMID 17347301
- CHAC1 (ChaC glutathione specific gamma-glutamylcyclotransferase 1): ExTRI, TRRUST; PMID 21737788, 23615711
- CREBBP (CREB binding lysine acetyltransferase): ExTRI (sign from the factor's usual mode); PMID 10779337
- CSF1R (colony stimulating factor 1 receptor): ExTRI (sign from the factor's usual mode); PMID 17347301
- CTNNB1 (catenin beta 1): ExTRI (sign from the factor's usual mode); PMID 23494915
- CXCL3 (C-X-C motif chemokine ligand 3): CytReg; PMID 16931790
- CXCL8 (C-X-C motif chemokine ligand 8): CytReg, TRRUST; PMID 16931790
- CYP2E1 (cytochrome P450 family 2 subfamily E member 1): ExTRI (sign from the factor's usual mode); PMID 24373582
- DARS2 (aspartyl-tRNA synthetase 2, mitochondrial): SIGNOR; PMID 33384352
- DDIT3 (DNA damage inducible transcript 3): DoRothEA-A, ExTRI, GEREDB, GOA, NTNU curated, SIGNOR, TRRUST; PMID 10085237, 12082616, 12083523, 15775988, 16006626, 16246168, 17276738, 17455323, 17726049, 18940792, 20020050, 20732869 and 6 more
- DDIT4 (DNA damage inducible transcript 4): ExTRI, GEREDB, SIGNOR, TRRUST; PMID 19059405, 19114033, 19439225
- DDR2 (discoidin domain receptor tyrosine kinase 2): ExTRI, GEREDB, TRRUST; PMID 20564243
- DISC1 (DISC1 scaffold protein): TRRUST (sign from the factor's usual mode); PMID 12812986
- DKK1 (dickkopf Wnt signaling pathway inhibitor 1): ExTRI, NTNU curated; PMID 21683813
- DNAJB9 (DnaJ heat shock protein family (Hsp40) member B9): ExTRI (sign from the factor's usual mode); PMID 21853144
- DRD2 (dopamine receptor D2): GEREDB; PMID 17434604
- EDN1 (endothelin 1): ExTRI, NTNU curated; PMID 23441162
- EIF2AK2 (eukaryotic translation initiation factor 2 alpha kinase 2): ExTRI (sign from the factor's usual mode); PMID 17141186, 21146245, 23009153
- ELANE (elastase, neutrophil expressed): ExTRI, GEREDB; PMID 17347301
- ERBB2 (erb-b2 receptor tyrosine kinase 2): ExTRI (sign from the factor's usual mode); PMID 12082616
- ERVW-1 (endogenous retrovirus group W member 1, envelope): ExTRI (sign from the factor's usual mode); PMID 16006626
- F7 (coagulation factor VII): ExTRI, TRRUST (sign from the factor's usual mode); PMID 22848420
- FGF19 (fibroblast growth factor 19): ExTRI, SIGNOR, TRRUST; PMID 23205607
- FGF2 (fibroblast growth factor 2): ExTRI (sign from the factor's usual mode); PMID 20306012
- FGF21 (fibroblast growth factor 21): ExTRI, SIGNOR, TRRUST; PMID 22233381
- GNB1L (G protein subunit beta 1 like): ExTRI (sign from the factor's usual mode); PMID 23090478
- GPT2 (glutamic--pyruvic transaminase 2): ExTRI, NTNU curated; PMID 24418603
- GRIN2A (glutamate ionotropic receptor NMDA type subunit 2A): GEREDB; PMID 17434604
- HLA-DRB1 (major histocompatibility complex, class II, DR beta 1): ExTRI (sign from the factor's usual mode); PMID 21044953
- HMOX1 (heme oxygenase 1): ExTRI, NTNU curated; PMID 11274184
- HRK (harakiri, BCL2 interacting protein): ExTRI, TRRUST; PMID 23090478
- HSPA5 (heat shock protein family A (Hsp70) member 5): ExTRI, GEREDB, GOA, Pavlidis2021, SIGNOR, TRRUST; PMID 12871976, 16205636, 16788740, 18815184, 19564919, 22802018, 25681212
- IARS1 (isoleucyl-tRNA synthetase 1): SIGNOR; PMID 33384352
- IGFBP1 (insulin like growth factor binding protein 1): ExTRI, TRRUST; PMID 16687408
- IHH (Indian hedgehog signaling molecule): ExTRI, NTNU curated; PMID 19906842, 22879594
- IL1B (interleukin 1 beta): ExTRI (sign from the factor's usual mode); PMID 19648113, 20617572
- IL23A (interleukin 23 subunit alpha): CytReg; PMID 26174742
- INHBE (inhibin subunit beta E): ExTRI, NTNU curated; PMID 22935518
- INS (insulin): ExTRI (sign from the factor's usual mode); PMID 17430894
- ITIH3 (inter-alpha-trypsin inhibitor heavy chain 3): ExTRI (sign from the factor's usual mode); PMID 14557073
- KAT2B (lysine acetyltransferase 2B): ExTRI (sign from the factor's usual mode); PMID 17726049
- KDM6B (lysine demethylase 6B): ExTRI (sign from the factor's usual mode); PMID 22955275
- LAMP3 (lysosome associated membrane protein 3): GOA; PMID 25681212
- LARS1 (leucyl-tRNA synthetase 1): SIGNOR; PMID 33384352
- LARS2 (leucyl-tRNA synthetase 2, mitochondrial): SIGNOR; PMID 33384352
- LHX2 (LIM homeobox 2): ExTRI (sign from the factor's usual mode); PMID 18842884
- LITAF (lipopolysaccharide induced TNF factor): ExTRI (sign from the factor's usual mode); PMID 18940792
- MAP1LC3B (microtubule associated protein 1 light chain 3 beta): ExTRI, GEREDB, TRRUST; PMID 20038797, 20514020
- MCL1 (MCL1 apoptosis regulator, BCL2 family member): ExTRI, Pavlidis2021, TRRUST; PMID 22128141
- MTOR (mechanistic target of rapamycin kinase): ExTRI (sign from the factor's usual mode); PMID 19439225
- NARS1 (asparaginyl-tRNA synthetase 1): SIGNOR; PMID 33384352
- NARS2 (asparaginyl-tRNA synthetase 2, mitochondrial): SIGNOR; PMID 33384352
- NDC80 (NDC80 kinetochore complex component): GEREDB, TRRUST; PMID 17822787
- NFE2L2 (NFE2 like bZIP transcription factor 2): ExTRI (sign from the factor's usual mode); PMID 23618921
- NRP1 (neuropilin 1): ExTRI (sign from the factor's usual mode); PMID 18172307
- NUPR1 (nuclear protein 1, transcriptional regulator): ExTRI, SIGNOR, TRRUST; PMID 19946894
- PDGFRA (platelet derived growth factor receptor alpha): ExTRI, GEREDB, NTNU curated; PMID 19648113, 20617572
- PENK (proenkephalin): ExTRI (sign from the factor's usual mode); PMID 11290385
- PER2 (period circadian regulator 2): ExTRI (sign from the factor's usual mode); PMID 21768648
- PLAT (plasminogen activator, tissue type): ExTRI (sign from the factor's usual mode); PMID 16515541
- PLAU (plasminogen activator, urokinase): TRRUST; PMID 18829529
- PMAIP1 (phorbol-12-myristate-13-acetate-induced protein 1): ExTRI, NTNU curated; PMID 19164757
- POLR2C (RNA polymerase II subunit C): ExTRI (sign from the factor's usual mode); PMID 12860379
- PPP1R15A (protein phosphatase 1 regulatory subunit 15A): ExTRI, SIGNOR; PMID 12840028, 19564919, 23907468, 31226023
- PRKN (parkin RBR E3 ubiquitin protein ligase): ExTRI, NTNU curated; PMID 21113145
- PSEN1 (presenilin 1): ExTRI (sign from the factor's usual mode); PMID 17141186
- PTGS2 (prostaglandin-endoperoxide synthase 2): DoRothEA-A, ExTRI, HTRI, NTNU curated, TRRUST; PMID 12057991, 21244365
- PTH (parathyroid hormone): ExTRI (sign from the factor's usual mode); PMID 18187540, 19851510
- RPS6KA3 (ribosomal protein S6 kinase A3): ExTRI (sign from the factor's usual mode); PMID 15109498
- RUNX2 (RUNX family transcription factor 2): ExTRI (sign from the factor's usual mode); PMID 20419275
- S100A8 (S100 calcium binding protein A8): ExTRI (sign from the factor's usual mode); PMID 17185796, 21867687
- S100P (S100 calcium binding protein P): ExTRI, NTNU curated, TRRUST; PMID 19073601
- SARS2 (seryl-tRNA synthetase 2, mitochondrial): SIGNOR; PMID 33384352
- SERPINC1 (serpin family C member 1): GEREDB; PMID 18078289
- SIGMAR1 (sigma receptor chaperone 1): SIGNOR, TRRUST; PMID 22079628
- SIRT1 (sirtuin 1): ExTRI, NTNU curated, TRRUST (sign from the factor's usual mode); PMID 21801305, 22363646, 24100623
- SIRT4 (sirtuin 4): ExTRI, NTNU curated; PMID 23663782
- SLC38A2 (solute carrier family 38 member 2): ExTRI, NTNU curated; PMID 18697751, 19240036
- SLC6A4 (solute carrier family 6 member 4): ExTRI (sign from the factor's usual mode); PMID 22572884
- SLC7A11 (solute carrier family 7 member 11): NTNU curated; PMID 23592778
- SNCG (synuclein gamma): Pavlidis2021; PMID 19009586
- SP7 (Sp7 transcription factor): ExTRI (sign from the factor's usual mode); PMID 19851510
- SPMAP2 (sperm microtubule associated protein 2): ExTRI (sign from the factor's usual mode); PMID 17347301
- SQSTM1 (sequestosome 1): ExTRI (sign from the factor's usual mode); PMID 18458112
- STAT3 (signal transducer and activator of transcription 3): ExTRI (sign from the factor's usual mode); PMID 25130172
- TARS2 (threonyl-tRNA synthetase 2, mitochondrial): SIGNOR; PMID 33384352
- TH (tyrosine hydroxylase): ExTRI (sign from the factor's usual mode); PMID 16515541
- TNC (tenascin C): ExTRI, NTNU curated; PMID 22507839
- TNF (tumor necrosis factor): ExTRI (sign from the factor's usual mode); PMID 12057991
- TNFRSF10B (TNF receptor superfamily member 10b): GOA, TRRUST; PMID 21044953, 24939851
- TNFRSF11A (TNF receptor superfamily member 11a): ExTRI, GEREDB; PMID 20628199, 24005670
- TNFSF11 (TNF superfamily member 11): CytReg; PMID 25811130
- TRIB3 (tribbles pseudokinase 3): ExTRI, GOA, TRRUST; PMID 15775988, 15781252, 18408768, 18940792, 20592469, 21068199, 21220698
- TRPV6 (transient receptor potential cation channel subfamily V member 6): ExTRI, NTNU curated; PMID 17042743
- USF1 (upstream transcription factor 1): ExTRI (sign from the factor's usual mode); PMID 15240803
- VEGFA (vascular endothelial growth factor A): ExTRI, GOA, TRRUST; PMID 14747470, 15788408, 18172307, 18451308, 18617696, 18829529, 20221394, 20824063, 22915762, 23649506, 23908598, 24347168
- VIM (vimentin): ExTRI (sign from the factor's usual mode); PMID 19726676, 22952236
- WARS2 (tryptophanyl tRNA synthetase 2, mitochondrial): SIGNOR; PMID 33384352
- YARS2 (tyrosyl-tRNA synthetase 2): SIGNOR; PMID 33384352

Repressed targets (8):
- CCNA2 (cyclin A2): ExTRI, NTNU curated; PMID 9511728
- CREB1 (cAMP responsive element binding protein 1): ExTRI, GEREDB; PMID 15240803, 15888447, 16121183, 17434604, 17669268, 18441292
- IL18 (interleukin 18): CytReg; PMID 21692767
- IL6 (interleukin 6): CytReg, ExTRI, TRRUST; PMID 16931790, 23990363
- IRF7 (interferon regulatory factor 7): TRRUST; PMID 21148039
- PPARGC1A (PPARG coactivator 1 alpha): ExTRI, NTNU curated; PMID 22980225
- SCG2 (secretogranin II): ExTRI, NTNU curated; PMID 11290385, 8617262
- SIRT2 (sirtuin 2): TRRUST; PMID 21801305
